MED9: pathway-derived functional interactions
Reactome functional interaction network. Organism: Homo sapiens.

MED9 acts on and is inhibited (-) by [activation, inhibition] TGFB1, TNF, WNT1, WNT10B.
MED9 inhibits (-) and is acted on by [activation, inhibition, same reaction] CEBPA.
MED9 is functionally linked, without direction, to [same complex, same reaction, shared input] CREBBP, HELZ2, NCOA1, NCOA2, RXRA.
MED9 is functionally linked, without direction, to [same complex, same reaction] MED1.
MED9 is functionally linked, without direction, to [same complex, shared input] EP300, FAM120B, NCOA3, PPARG, PPARGC1A, THRAP3.
MED9 is functionally linked, without direction, to [same complex] CCNC, CDK19, CDK8, MED10, MED11, MED12, MED13, MED13L, MED14, MED15, MED16, MED17, MED18, MED19, MED20, MED21, MED22, MED23, MED24, MED25, MED26, MED27, MED28, MED29, MED30, MED31, MED4, MED6, MED7, MED8.
MED9 is functionally linked, without direction, to [same reaction] CARM1, CCND3, CDK4, CEBPB, CHD9, EBF1, NCOA6, PPARA, SMARCD3, TBL1X, TBL1XR1, TGS1.
MED9 is functionally linked, without direction, to [shared input] FABP4, HDAC3, NCOR1, NCOR2.